Compound: 2-Ethoxyethanol
KEGG compound C14687

## Properties
* Formula: C4H10O2
* Exact mass: 90.0681
* Mol weight: 90.12

## Cross-references
* CAS: 110-80-5
* PubChem: 17395686
* PDB-CCD: ETX[PDBj]
* NIKKAJI: J1.980A
